Pcdha7 (MGI:MGI:1298369)
GO-CAM causal activity model. Organism: Mus musculus.

Annotated activities:
- Pcdha7 has protein binding [physical interaction: PMID 15347688]
Other statements:
- Pcdha7 (located in membrane) [direct assay: PMID 15347688]